Drug metabolism - other enzymes (ec00983)

Organism: Escherichia coli K-12 MG1655
Source: ECMDB

Proteins
Beta-glucuronidase (uidA, b1617, P05804); Carboxylesterase BioH (bioH, b3412, P13001); Cytidine deaminase (cdd, b2143, P0ABF6); D-phenylhydantoinase (hyuA, b2873, Q46806); GMP synthase [glutamine-hydrolyzing] (guaA, b2507, P04079); Hypoxanthine phosphoribosyltransferase (hpt, b0125, P0A9M2); Inosine-5'-monophosphate dehydrogenase (guaB, b2508, P0ADG7); Orotate phosphoribosyltransferase (pyrE, b3642, P0A7E3); Thymidine kinase (tdk, b1238, P23331); Thymidine phosphorylase (deoA, b4382, P07650); Uridine kinase (udk, b2066, P0A8F4); Uridine phosphorylase (udp, b3831, P12758)

Metabolites
5-Thymidylic acid; ADP; Adenosine monophosphate; Adenosine triphosphate; Ammonia; Carboxylate; Cytidine; D-Glucuronic acid; Deoxycytidine; Deoxyribose 1-phosphate; Deoxyuridine; Dihydrouracil; Guanosine monophosphate; Hydrogen ion; Hypoxanthine; Inosinic acid; L-Glutamate; L-Glutamine; Methanol; NAD; NADH; Orotic acid; Orotidylic acid; Phosphate; Phosphoribosyl pyrophosphate; Pimeloyl-[acyl-carrier protein]; Pyrophosphate; Ribose-1-phosphate; Thymidine; Thymine; Uracil; Ureidopropionic acid; Uridine; Uridine 5'-monophosphate; Water; Xanthylic acid; beta-D-Glucuronoside

Reactions of these enzymes among the pathway's metabolites
1. Water + Cytidine => Ammonia + Uridine (R01878; PMID 22102590); enzyme: Cytidine deaminase (cdd)